Diphosphates
organism not stated, Comparative Toxicogenomics Database, MeSH D011756

Interactions in context:
- ALPL protein results in increased degradation of Diphosphates (PMID 17383965, 18500657)
- ANK protein results in increased export of Diphosphates (PMID 17383965)
